# Tenecteplase (adrenocorticotropin)

Organism: not recorded

## Function
Corticotropin (ACTH or adrenocorticotropic hormone) is a polypeptide hormone produced and secreted by the pituitary gland. It is an important player in the hypothalamic-pituitary-adrenal axis.